MNXR207243: reaction in the MetaNetX namespace

Reaction: hydrogencarbonate (MNXM1094693) [side 1] + 2,4-dinitrophenyl-S-glutathione (MNXM1101886) [side 1] + glycoursodeoxycholate (MNXM1560466) [side 2] = hydrogencarbonate (MNXM1094693) [side 2] + 2,4-dinitrophenyl-S-glutathione (MNXM1101886) [side 2] + glycoursodeoxycholate (MNXM1560466) [side 1]
Mass and charge balanced. Transport between compartments.

The same reaction in each source database:
- VMH r2182: Bicarbonate [cytosol] + glycoursodeoxycholate [extracellular] + 1-(S-Glutathionyl)-2,4-Dinitrobenzene [cytosol] => Bicarbonate [extracellular] + glycoursodeoxycholate [cytosol] + 1-(S-Glutathionyl)-2,4-Dinitrobenzene [extracellular]
